Eif2s1 (MGI:MGI:95299)
GO-CAM causal activity model. Organism: Mus musculus.

Annotated activities:
- Eif2s1 acts causally upstream of or within translation [direct assay: PMID 10882126]
- Eif2s1 acts causally upstream of or within regulation of translational initiation in response to stress [direct assay: PMID 15937339]
- Eif2s1 acts causally upstream of or within protein autophosphorylation [direct assay: PMID 19139267]
- Eif2s1 has protein binding; input Metap2 [physical interaction: PMID 15544353]
Other statements:
- Eif2s1 (located in cytoplasm) [direct assay: PMID 12388085]
- Eif2s1 (located in nucleus) [direct assay: PMID 12388085]